# PR:O22476

Organism: Arabidopsis thaliana
Source: iPTMnet
Note: the organism is that of the substrates

Substrates (phosphorylation sites) (1):
- BRI1 (Leucine-rich receptor-like protein kinase family protein): S1162 (PRO); S1168 (PRO); S838 (PRO); S858 (PRO); S891 (PRO); T1180 (PRO); T842 (PRO); T846 (PRO); T872 (PRO); T982 (PRO); Y1072 (PRO); Y831 (PRO); Y956 (PRO); PMID 15935775, 11027724, 15894717, 18694562, 22184234, 22891071, 19124768, 20514242
